One subsystem of iE2348C_1286, a genome-scale metabolic model of Escherichia coli O127:H6 str. E2348/69: 13 reactions and 13 genes.

1. D-serine dehydrogenase
   Nicotinamide adenine dinucleotide phosphate + D-Serine <-> 2-Aminomalonate semialdehyde + H+ + Nicotinamide adenine dinucleotide phosphate - reduced  (cytosol)
   Genes: E2348C_RS08890

2. L-serine dehydrogenase, EC 1.1.1.276
   Nicotinamide adenine dinucleotide phosphate + L-Serine <-> 2-Aminomalonate semialdehyde + H+ + Nicotinamide adenine dinucleotide phosphate - reduced  (cytosol)
   Genes: E2348C_RS08890

3. Glycerate kinase, EC 2.7.1.31, 2.7.1.165
   ATP + (R)-Glycerate -> D-Glycerate 2-phosphate + ADP + H+  (cytosol)
   Genes: E2348C_RS18300

4. N-methyltryptophan oxidase, EC 1.5.3.2
   N-Methyltryptophan + H2O + O2 -> Formaldehyde + Hydrogen peroxide + L-Tryptophan  (cytosol)
   Genes: E2348C_RS06140

5. Phosphoglycerate dehydrogenase, EC 1.1.1.95
   3-Phospho-D-glycerate + Nicotinamide adenine dinucleotide -> 3-Phosphohydroxypyruvate + H+ + Nicotinamide adenine dinucleotide - reduced  (cytosol)
   Genes: E2348C_RS16970

6. Phosphoserine transaminase, EC 2.6.1.52
   3-Phosphohydroxypyruvate + L-Glutamate -> 2-Oxoglutarate + O-Phospho-L-serine  (cytosol)
   Genes: E2348C_RS04785

7. Phosphoserine phosphatase (L-serine), EC 3.1.3.3
   H2O + O-Phospho-L-serine -> Phosphate + L-Serine  (cytosol)
   Genes: E2348C_RS25260

8. Glycine hydroxymethyltransferase, reversible, EC 2.1.2.1
   L-Serine + 5,6,7,8-Tetrahydrofolate <-> Glycine + H2O + 5,10-Methylenetetrahydrofolate  (cytosol)
   Genes: E2348C_RS15145

9. Glycine C-acetyltransferase, EC 2.3.1.29, 2.3.1.37
   Acetyl-CoA + Glycine <-> L-2-Amino-3-oxobutanoate + Coenzyme A  (cytosol)
   Genes: E2348C_RS20740

10. L-serine deaminase, EC 4.3.1.15, 4.3.1.19, 4.3.1.17
   L-Serine -> Ammonium + Pyruvate  (cytosol)
   Genes: E2348C_RS18260 or E2348C_RS10350 or E2348C_RS10350 or E2348C_RS21545

11. Phospho-L-serine phosphatase (periplasmic), EC 3.1.3.3
   H2O + O-Phospho-L-serine -> Phosphate + L-Serine  (periplasm)
   Genes: E2348C_RS23575

12. Sarcosine oxidase, EC 1.5.3.1
   H2O + O2 + Sarcosine -> Formaldehyde + Glycine + Hydrogen peroxide  (cytosol)
   Genes: E2348C_RS06140

13. L-threonine dehydrogenase, EC 1.1.1.103
   Nicotinamide adenine dinucleotide + L-Threonine -> L-2-Amino-3-oxobutanoate + H+ + Nicotinamide adenine dinucleotide - reduced  (cytosol)
   Genes: E2348C_RS20735

Genes: E2348C_RS08890, E2348C_RS15145, E2348C_RS20740, E2348C_RS18300, E2348C_RS06140, E2348C_RS16970, E2348C_RS23575, E2348C_RS04785, E2348C_RS25260, E2348C_RS18260, E2348C_RS10350, E2348C_RS21545, E2348C_RS20735

Subsystem: Glycine and Serine Metabolism